Cerebellar cortex
Organism: Homo sapiens
Source: UniProt tissue, tissue

Members (9):
APP, CACNA2D2, DMPK, METTL5, NEURL1B, SCN11A, SNTG1, SNTG2, TRMT10A